Organism: Homo sapiens
Category: Metabolite Pathway / Metabolic

Description
Phosphatidylcholines (PC) are a class of phospholipids that incorporate a phosphocholine headgroup into a diacylglycerol backbone. They are the most abundant phospholipid in eukaryotic cell membranes and has both structural and signalling roles. In eukaryotes, there exist two phosphatidylcholine biosynthesis pathways: the Kennedy pathway and the methylation pathway. The Kennedy pathway begins with the direct phosphorylation of free choline into phosphocholine followed by conversion into CDP-choline and subsequently phosphatidylcholine. It is the major synthesis route in animals. The methylation pathway involves the 3 successive methylations of phosphatidylethanolamine to form phosphatidylcholine. The first reaction of the Kennedy pathway involves the cytosol-localized enzyme choline/ethanolamine kinase catalyzing the conversion of choline into phosphocholine. Second, choline-phosphate cytidylyltransferase, localized to the endoplasmic reticulum membrane, catalyzes the conversion of phosphocholine to CDP-choline. Last, choline/ethanolaminephosphotransferase catalyzes phosphatidylcholine biosynthesis from CDP-choline. It requires either magnesium or manganese ions as cofactors. A parallel Kennedy pathway forms phosphatidylethanolamine from ethanolamine - the only difference being a different enzyme, ethanolamine-phosphate cytidylyltransferase, catalyzing the second step. Phosphatidylethanolamine is also synthesized from phosphatidylserine in the mitochondrial membrane by phosphatidylserine decarboxylase. Phosphatidylethanolamine funnels into the methylation pathway in which phosphatidylethanolamine N-methyltransferase (PEMT) then catalyzes three sequential N-methylation steps to convert phosphatidylethanolamine to phosphatidylcholine. PEMT uses S-adenosyl-L-methionine as a methyl donor.

Steps
1. PS(11D5/11M3) => Carbon dioxide + PE(11D5/11M3); enzyme: Phosphatidylserine decarboxylase proenzyme (PISD)
2. PE(11D5/11M3) + S-Adenosylmethionine => S-Adenosylhomocysteine + PE-NMe(11D5/11M3); enzyme: Phosphatidylethanolamine N-methyltransferase (PEMT)
3. PE-NMe(11D5/11M3) + S-Adenosylmethionine => S-Adenosylhomocysteine + PE-NMe2(11D5/11M3); enzyme: Phosphatidylethanolamine N-methyltransferase (PEMT); EC 2.1.1.71
4. PE-NMe2(11D5/11M3) + S-Adenosylmethionine => S-Adenosylhomocysteine + PC(11D5/11M3); enzyme: Phosphatidylethanolamine N-methyltransferase (PEMT); EC 2.1.1.71
5. Ethanolamine + Adenosine triphosphate => Adenosine diphosphate + Hydrogen Ion + O-Phosphoethanolamine; enzyme: Choline kinase alpha (CHKA); EC 2.7.1.82
6. Cytidine triphosphate + O-Phosphoethanolamine => CDP-Ethanolamine + Pyrophosphate; enzyme: Ethanolamine-phosphate cytidylyltransferase (PCYT2); EC 2.7.7.14
7. CDP-Ethanolamine + DG(11D5/11M3/0:0) => Cytidine monophosphate + PE(11D5/11M3); enzyme: Choline/ethanolaminephosphotransferase 1 (CEPT1)
8. Choline + Adenosine triphosphate => Adenosine diphosphate + Phosphorylcholine; enzyme: Choline kinase alpha (CHKA)
9. Cytidine triphosphate + Phosphorylcholine => CDP-Choline + Pyrophosphate; enzyme: Choline-phosphate cytidylyltransferase A (PCYT1A); EC 2.7.7.15
10. CDP-Choline + DG(11D5/11M3/0:0) => Cytidine monophosphate + PC(11D5/11M3) + Hydrogen Ion; enzyme: Choline/ethanolaminephosphotransferase 1 (CEPT1)

Proteins
Phosphatidylethanolamine N-methyltransferase (PEMT, Q9UBM1); Phosphatidylserine decarboxylase proenzyme (PISD, Q9UG56); Ethanolamine-phosphate cytidylyltransferase (PCYT2, Q99447); Choline/ethanolaminephosphotransferase 1 (CEPT1, Q9Y6K0); Choline kinase alpha (CHKA, P35790); Choline-phosphate cytidylyltransferase A (PCYT1A, P49585)

Metabolites
Adenosine diphosphate; Adenosine triphosphate; CDP-Choline; CDP-Ethanolamine; Carbon dioxide; Choline; Cytidine monophosphate; Cytidine triphosphate; DG(11D5/11M3/0:0); Ethanolamine; Hydrogen Ion; O-Phosphoethanolamine; PC(11D5/11M3); PE(11D5/11M3); PE-NMe(11D5/11M3); PE-NMe2(11D5/11M3); PS(11D5/11M3); Phosphorylcholine; Pyrophosphate; S-Adenosylhomocysteine; S-Adenosylmethionine

References
PMID 19915674, PMID 22791820, PMID 10893425, PMID 24387990, PMID 24387991, PMID 7918629, PMID 9083101, PMID 14702039

Pathway: Phosphatidylcholine Biosynthesis PC(11D5/11M3) (SMP0030255, PW031137)